Neuroprotection by Polynitrogen Manganese Complexes: Regulation of Reactive Oxygen Species-Related Pathways
Neuroprotection by Polynitrogen Manganese Complexes: Regulation of Reactive Oxygen Species-Related Pathways. Chunxia Chen, et al. Sci Rep. 2016;6:20853. PMC4746657, F7

Relatively short-term pre-incubation of complex 1 and 2 stabilized HIF-1α against degradation through ROS, thereby stimulates HIF and the neurotrophic downstream pathways VEGF, EPO and HO-1. Long-term pre-treatment with 1 eliminates intracellular ROS as catalase does and up-regulates HO-1 expression, which activates anti-apoptotic pathways (including VEGF pathway) by promoting heme cleavage to antioxidant (CO and biliverdin). In comparison, the intracellular ROS generation continuously induced by complex 2 causes cell cytotoxicity.

Text mining of the figure suggests these Homo sapiens genes: VEGFA, EPO, HIF1A, VEGFC, ARNT, PGF, VEGFD, VEGFB
